MNXR189496: glutaryl-CoA dehydrogenase (acceptor)

Reaction: glutaryl-CoA + A = AH2 + (2E)-glutaconyl-CoA
Not balanced or not checked.
Compounds:
- glutaryl-CoA (MNXM1104451; chebi:57378), C26H37N7O19P3S, charge -5, SMILES CC(C)(COP(=O)([O-])OP(=O)([O-])OC[C@H]1O[C@@H](N2C=NC3=C2N=CN=C3N)[C@H](O)[C@@H]1OP(=O)([O-])[O-])[C@@H](O)C(=O)NCCC(=O)NCCSC(=O)CCCC(=O)[O-]
- A (MNXM35; chebi:13193), H4*, charge 0, SMILES [H][*]([H])([H])[H]
- AH2 (MNXM1105763; chebi:17499), H4*, charge 0, SMILES [H][*]([H])([H])[H]
- (2E)-glutaconyl-CoA (MNXM725881; chebi:57353), C26H35N7O19P3S, charge -5, SMILES CC(C)(COP(=O)([O-])OP(=O)([O-])OC[C@H]1O[C@@H](N2C=NC3=C2N=CN=C3N)[C@H](O)[C@@H]1OP(=O)([O-])[O-])[C@@H](O)C(=O)NCCC(=O)NCCSC(=O)/C=C/CC(=O)[O-]
EC numbers: 1.3.99.32 (glutaryl-CoA dehydrogenase (acceptor))

The same reaction in each source database:
- Rhea 47420: glutaryl-CoA + A = (2E)-glutaconyl-CoA + AH2
